Reaction: Fe2+ + Heme + 5-Fluorotryptophan + Tryptophan 2,3-dioxygenase <-> Enzyme-ferrous Fe(II) heme-Fluorotryptophan complex (SABIO-RK)